Biotransformation rule bt0369: mono-carbon-substituted Benzenoid -> 1-substituted-2,3-dihydrodihydroxy Benzenoid (EAWAG-BBD)

mono-halo-substituted Benzenoid -> 1-halo-2,3-dihydrodihydroxy Benzenoid
mono-pseudohalo-substituted Benzenoid -> 1-pseudohalo-2,3-dihydrodihydroxy Benzenoid
Aerobic Likelihood: Likely
EAWAG-BBD Reaction(s):
- Biphenyl (c1ccc(cc1)-c1ccccc1) + NAD(P)H + H+ + O2 => cis-2,3-Dihydro-2,3-dihydroxybiphenyl (O[C@H]1cccc([C@H]1O)-c1ccccc1) + NAD(P)+; catalysed by biphenyl dioxygenase (EC 1.14.12.18); reference: Seeger M, Timmis KN, Hofer B. Appl Environ Microbiol (1995) 61(7): 2654-8.
- Chlorobenzene (Clc1ccccc1) + O2 + NADH + H+ => 3-Chloro-cis-1,2-dihydroxycyclohexa-3,5-diene (O[C@@H]1C=CC=C(Cl)[C@@H]1O) + NAD+; catalysed by chlorobenzene dioxygenase (EC 1.14.12.-); reference: Werlen C, Kohler HP, van der Meer JR. J Biol Chem (1996) 271(8): 4009-16.
- 4-Chlorobiphenyl (Clc1ccc(cc1)-c1ccccc1) + NADH + H+ + O2 => cis-2,3-Dihydro-2,3-dihydroxy-4'-chlorobiphenyl (O[C@H]1C=CC=C([C@H]1O)c1ccc(Cl)cc1) + NAD+; catalysed by biphenyl dioxygenase (EC 1.14.12.18); reference: Erickson BD, Mondello FJ. Appl Environ Microbiol (1993) 59(11): 3858-62.
- Cinnamate ([O-]C(=O)\C=C\c1ccccc1) + NADH + H+ + O2 => cis-3-(3-Carboxyethenyl)-3,5-cyclohexadiene-1,2-diol (OC1C=CC=C(C=CC([O-])=O)C1O) + NAD+; catalysed by 3-phenylpropionate dioxygenase (EC 1.14.12.19); reference: Chalabaev S, Turlin E, Bay S, Ganneau C, Brito-Fravallo E, Charles JF, Danchin A, Biville F. Appl Environ Microbiol (2008) 74(6): 1717-25.
- Ethylbenzene + O2 + NADH + H+ => cis-2,3-Dihydroxy-2,3-dihydroethylbenzene (CCC1=CC=C[C@@H](O)[C@H]1O) + NAD+; catalysed by ethylbenzene dioxygenase (EC 1.14.12.-); reference: Gibson DT, Gschwendt B, Yeh WK, Kobal VM. Biochemistry (1973) 12(8): 1520-8.
- Metamitron (Cc1nnc(-c2ccccc2)c(=O)n1N) + O2 + 2H+ + 2e- => 1,2-Dihydrodihydroxymetamitron ([H]C1(O)C=CC=C(c2nnc(C)n(N)c2=O)C1([H])O); catalysed by metamitron 2,3-dioxygenase (EC 1.14.-.-); reference: Blecher,R.; Koch,U.; Lingens, F. Microbial and Abiotic Degradation of Triazinone Herbicide Metamitron. Zeitschrift fur Pflanzenkrankheiten und Pflanzenschutz, 86: 93-102 (1979).
- 3-Phenylpropionate ([O-]C(=O)CCc1ccccc1) + NADH + H+ + O2 => cis-3-(3-Carboxyethyl)-3,5-cyclohexadiene-1,2-diol (O[C@@H]1C=CC=C(CCC([O-])=O)[C@@H]1O) + NAD+; catalysed by 3-phenylpropionate dioxygenase (EC 1.14.12.19); reference: Diaz E, Ferrandez A, Garcia JL. J Bacteriol (1998) 180(11): 2915-23.
- Styrene (C=Cc1ccccc1) + O2 + NADH + H+ => Styrene cis-glycol (O[C@@H]1C=CC=C(C=C)[C@@H]1O) + NAD+; catalysed by styrene dioxygenase (EC 1.14.12.-); reference: Warhurst AM, Clarke KF, Hill RA, Holt RA, Fewson CA. Appl Environ Microbiol (1994) 60(4): 1137-45.
- Toluene (Cc1ccccc1) + NADH + H+ + O2 => Toluene-cis-1,2-dihydrodiol (CC1=CC=C[C@@H](O)[C@H]1O) + NAD+; catalysed by toluene dioxygenase (EC 1.14.12.11); reference: Wackett LP, Kwart LD, Gibson DT. Biochemistry (1988) 27(4): 1360-7.
Comments:
This rule is part of the mono-substituted ring dioxygenation super rule.